Caption: Qualitative properties for ischemic from literature compared with model results. Blue arrows show reactions with low flow or not activated and the orange arrows indicate a high flow during simulation. The abbreviations used for metabolic pathways are: PPP, pentose phosphate pathway and Tyr, tyrosine; AKG, α-ketoglutarate; GLT, glutamate.
Paper: Genome-Scale Reconstruction of the Human Astrocyte Metabolic Network. Cynthia A. Martín-Jiménez, et al. Front Aging Neurosci. 2017;9:23. PMC5303712, F6
Pathway figure: Qualitative properties for ischemic from literature compared with model results
